EOLA1 (Homo sapiens): relations recorded in Comparative Toxicogenomics Database
Gene-to-gene relations here were derived automatically, often by joining two papers through a shared chemical. They need not mean that one gene acts on the other.

EOLA1 has its expression controlled by NOG [PMID 27188386].
EOLA1 is affected by Resveratrol [PMID 23557933]; Selenium [PMID 19244175]; benzene [PMID 15929907]; benzo[a]pyrene [PMID 27901495]; cadmium atom [PMID 35301059]; diazinon [PMID 22964155]; dorsomorphin [PMID 27188386]; doxorubicin [PMID 29803840]; methyl methanesulfonate [PMID 23649840]; valproic acid [PMID 24935251, 26272509, 27188386, 28001369].